Chloramphenicol Predicted Metabolism Pathway new (PW176000)

Organism: Homo sapiens
Category: Metabolic

Description:
Metabolites of Chloramphenicol are predicted with biotransformer.

Proteins:
Cytochrome P450 3A4 (CYP3A4, P08684)

Compounds and other labels in the diagram:
Chloramphenicol; Liver

References:
PMID 35536252